Plxnb1 (MGI:MGI:2154238)
Organism: Mus musculus
Type: Gene Ontology causal activity model

Annotated activities:
- Plxnb1 acts causally upstream of or within positive regulation of axonogenesis [PMID 15330859]
- Plxnb1 has protein binding; input Sema4d [PMID 15330859]